Reaction: cephaeline (MNXM10905) = Protoemetine (MNXM1108079)
Not balanced or not checked.
Compounds:
- cephaeline (MNXM10905; chebi:231587), C28H40N2O4, charge 2, SMILES CC[C@H]1C[NH+]2CCC3=C(C=C(OC)C(OC)=C3)[C@@H]2C[C@@H]1C[C@H]1[NH2+]CCC2=CC(O)=C(OC)C=C21
- Protoemetine (MNXM1108079; chebi:8589), C19H27NO3, charge 0, SMILES CC[C@H]1CN2CCC3=C(C=C(OC)C(OC)=C3)[C@@H]2C[C@@H]1CC=O

The same reaction in each source database:
- ModelSEED: Protoemetine = Cephaeline

Names: R05893

Source identifiers: ModelSEED rxn04122
MetaNetX MNXR109923
